Wnt-Frizzled Signaling Regulates Activity-Mediated Synapse Formation
Wnt-Frizzled Signaling Regulates Activity-Mediated Synapse Formation. Samuel Teo, et al. Front Mol Neurosci. 2021;14:683035. PMC8236581, F1

Overview of the Wnt-Fz signaling cascades. (A) In the canonical pathway, the protein degradation complex consisting of Axin, glycogen synthase kinase-3 (GSK-3), and Adenomatous Polyposis Coli (APC) is active when Wnt is absent. GSK-3 phosphorylates β-catenin, resulting in its degradation. Wnt target genes are not transcribed since the DNA transcription factor T-cell factor/lymphoid enhancer factor (TCF/LEF) is bound to corepressor protein Groucho/transducing-like enhancer of split (TLE). In contrast to when Wnt is present, Wnt signals through the Frizzled (Fz) receptor and its co-receptor low-density lipoprotein receptor-related protein (LRP) 5/6 to activate the cytoplasmic protein Dishevelled (Dvl), which functions as a scaffold to regulate local Wnt signaling. Activation of the pathway disrupts the protein degradation complex. β-catenin subsequently translocates into the nucleus and binds to TCF/LEF, increasing the transcription of Wnt target genes. (B) In the planar cell polarity (PCP) pathway, Wnt-Fz signaling through Dvl leads to the activation of RhoA and Rac. The subsequent activation of ROCK and Jun N-terminal kinase (JNK) promotes changes in the cytoskeleton. (C) In the calcium pathway, Wnt-Fz signaling through Dvl activates phospholipase C (PLC), increasing the levels of inositol triphosphate (IP3) and diacyl glycerol (DAG). This results in an increase in intracellular calcium concentration and activation of the calcium-sensitive effectors protein kinase C (PKC) and calcium/calmodulin-dependent protein kinase II (CaMKII), triggering changes in gene transcription, cell movement, and actin polymerization.

Text mining of the figure suggests these Homo sapiens genes: LRP6, LRP5, APC, CTNNB1, RHOA
Text mining of the figure suggests these Mus musculus genes: Lrp6, Lrp5, Apc, Ctnnb1, pcp, Rhoa
